MLH1−/−-mediated cGAS activation and immunotherapy
MLH1 Deficiency-Triggered DNA Hyper-Excision by Exonuclease 1 Activates the cGAS-STING Pathway. Junhong Guan, et al. Cancer Cell. ;39(1):109-121.e5. PMC8666006, F7

MutLα (MLH1-PMS2) properly terminates Exo1-catalyzed end resection, which facilitates DSB repair by HR (left). However, depleting MLH1 deprives cells of MutLα, allowing Exo1 to conduct uncontrolled excision. This hyper-resection generates a large quantity of ssDNA that exhausts the RPA pool, leaving ssDNA chain unprotected. The unprotected ssDNA can be digested or nicked by various nucleases in the nucleus, which leads to abnormal recombination intermediates and chromosome breaks. The latter can trigger cells to degrade a part or all of the damaged chromosome to release nuclear DNA into the cytoplasm, activating the cGAS-STING pathway and the downstream immune responses. Together with the large number of neoantigens generated from mutations caused by MLH1 deficiency, the immune signaling activated by Exo1 hyper-resection facilitates immunotherapy.

Automatic matches of the figure's words to Homo sapiens gene names (unchecked): RAD51, EXO1, CGAS
